Organism: Aspergillus nidulans (strain FGSC A4 / ATCC 38163 / CBS 112.46 / NRRL 194 / M139) (Emericella nidulans)

Member: Probable NAD(P)H-dependent D-xylose reductase xyrA, gene xyrA, UniProt Q5BGA7, EC 1.1.1.430, 1.1.1.431
  D-xylose + NADH + H(+) => xylitol + NAD(+) [RHEA:27441]
  D-xylose + NADPH + H(+) => xylitol + NADP(+) [RHEA:27445]
  Evidence for the pathway: by similarity

Pathway: D-xylose degradation (carbohydrate metabolism) in Aspergillus nidulans (strain FGSC A4 / ATCC 38163 / CBS 112.46 / NRRL 194 / M139) (Emericella nidulans).
